Aromatic Compound Degradation

ModelSEED biochemistry holds 848 reactions in this class.

Broader classes: Degradation/Utilization/Assimilation

Narrower classes: γ-Resorcylate Degradation; 2-Aminobenzoate Degradation; 2-Nitrobenzoate Degradation; 2-Nitrophenol Degradation; 3 Chlorotoluene Degradation; 3-Chlorobenzoate Degradation; 3-Chlorocatechol Degradation; 4-Nitrophenol Degradation; 4-Nitrotoluene Degradation; 4-Toluenesulfonate Degradation; Atrazine Degradation; Benzoate Degradation; Benzoyl-CoA Degradation; Catechol Degradation; Chloroaromatic Compound Degradation; Chlorobenzene Degradation; Chlorobenzoate Degradation; Chlorocatechol Degradation; Chlorotoluene Degradation; Dichlorotoluene Degradation; Dimethylbenzene Degradation; Dinitrotoluene Degradation; Fluorene Degradation; Gallate Degradation; Gentisate Degradation; Indole-3-acetate Degradation; Mandelate Degradation; Naphthalene Degradation; Nicotinate Degradation; Nitroaromatic Compound Degradation; Nitrobenzene Degradation; Nitrobenzoate Degradation; Nitrophenol Degradation; Nitrotoluene Degradation; Phenol Degradation; Phenolic Compound Degradation; Phenylacetate Degradation; Phenylethylamine Degradation; Phenylpropanoid Derivative Degradation; Protocatechuate Degradation; Quinate Degradation; s-Triazine Degredation; Salicylate Degradation; Shikimate Degradation; Sulfoaromatic Compound Degradation; Toluene Degradation; Urate Degradation; Vanillin Degradation

Pathways whose reactions all fall in this class (231):
- γ-resorcylate degradation I (7 reactions)
- γ-resorcylate degradation II (6 reactions)
- (-)-dehydrodiconiferyl alcohol degradation (7 reactions)
- 1,2,4,5-tetrachlorobenzene degradation (2 reactions)
- 1,2,4-trichlorobenzene degradation (2 reactions)
- 1,2-dichlorobenzene degradation (2 reactions)
- 1,3-dichlorobenzene degradation (2 reactions)
- 1,3-dimethylbenzene degradation to 3-methylbenzoate (4 reactions)
- 1,4-dichlorobenzene degradation (12 reactions)
- 1,4-dimethylbenzene degradation to 4-methylbenzoate (4 reactions)
- 1-chloro-2-nitrobenzene degradation (1 reactions)
- 2,2'-dihydroxybiphenyl degradation (15 reactions)
- 2,3-dihydroxybenzoate degradation (8 reactions)
- 2,4,5-trichlorophenoxyacetate degradation (11 reactions)
- 2,4,6-trichlorophenol degradation (11 reactions)
- 2,4,6-trinitrophenol and 2,4-dinitrophenol degradation (7 reactions)
- 2,4,6-trinitrotoluene degradation (24 reactions)
- 2,4-dichlorophenoxyacetate degradation (2 reactions)
- 2,4-dichlorotoluene degradation (10 reactions)
- 2,4-dinitroanisole degradation (1 reactions)
- 2,4-dinitrotoluene degradation (9 reactions)
- 2,4-xylenol degradation to protocatechuate (7 reactions)
- 2,5-dichlorotoluene degradation (8 reactions)
- 2,5-xylenol and 3,5-xylenol degradation (13 reactions)
- 2,6-dinitrotoluene degradation (3 reactions)
- 2-amino-3-carboxymuconate semialdehyde degradation to 2-hydroxypentadienoate (6 reactions)
- 2-aminophenol degradation (6 reactions)
- 2-chlorobenzoate degradation (1 reactions)
- 2-hydroxybiphenyl degradation (5 reactions)
- 2-hydroxypenta-2,4-dienoate degradation (4 reactions)
- 2-isopropylphenol degradation (4 reactions)
- 2-nitrobenzoate degradation I (9 reactions)
- 2-nitrobenzoate degradation II (7 reactions)
- 2-nitrophenol degradation (2 reactions)
- 2-nitrotoluene degradation (6 reactions)
- 2-propylphenol degradation (4 reactions)
- 3,4,6-trichlorocatechol degradation (14 reactions)
- 3,4-dichlorobenzoate degradation (4 reactions)
- 3,4-dichlorotoluene degradation (7 reactions)
- 3,5,6-trichloro-2-pyridinol degradation (2 reactions)
- 3,5-dichlorocatechol degradation (12 reactions)
- 3-(4-sulfophenyl)butanoate degradation (3 reactions)
- 3-chlorobenzoate degradation I (via chlorocatechol) (4 reactions)
- 3-chlorobenzoate degradation II (via protocatechuate) (7 reactions)
- 3-chlorobenzoate degradation III (via gentisate) (2 reactions)
- 3-chlorocatechol degradation I (ortho) (7 reactions)
- 3-chlorocatechol degradation II (ortho) (7 reactions)
- 3-chlorocatechol degradation III (meta pathway) (7 reactions)
- 3-chlorotoluene degradation I (2 reactions)
- 3-chlorotoluene degradation II (4 reactions)
- 3-methylquinoline degradation (5 reactions)
- 3-oxoadipate degradation (2 reactions)
- 3-phenylpropanoate and 3-(3-hydroxyphenyl)propanoate degradation (10 reactions)
- 3-phenylpropanoate and 3-(3-hydroxyphenyl)propanoate degradation to 2-hydroxypentadienoate (6 reactions)
- 3-phenylpropanoate degradation (12 reactions)
- 4,5-dichlorocatechol degradation (11 reactions)
- 4-amino-3-hydroxybenzoate degradation (12 reactions)
- 4-aminophenol degradation (6 reactions)
- 4-chloro-2-methylphenoxyacetate degradation (2 reactions)
- 4-chlorobenzoate degradation (4 reactions)
- 4-chlorocatechol degradation (8 reactions)
- 4-chloronitrobenzene degradation (15 reactions)
- 4-coumarate degradation (aerobic) (7 reactions)
- 4-coumarate degradation (anaerobic) (9 reactions)
- 4-ethylphenol degradation (anaerobic) (8 reactions)
- 4-hydroxyacetophenone degradation (7 reactions)
- 4-hydroxymandelate degradation (7 reactions)
- 4-hydroxyphenylacetate degradation (9 reactions)
- 4-methylcatechol degradation (ortho cleavage) (7 reactions)
- 4-methylphenol degradation to protocatechuate (4 reactions)
- 4-nitrobenzoate degradation (4 reactions)
- 4-nitrophenol degradation I (9 reactions)
- 4-nitrophenol degradation II (9 reactions)
- 4-nitrotoluene degradation I (5 reactions)
- 4-nitrotoluene degradation II (11 reactions)
- 4-sulfocatechol degradation (6 reactions)
- 4-toluenecarboxylate degradation (3 reactions)
- 4-toluenesulfonate degradation I (4 reactions)
- 4-toluenesulfonate degradation II (1 reactions)
- 5,5'-dehydrodivanillate degradation (4 reactions)
- 5-chloro-3-methyl-catechol degradation (5 reactions)
- 5-nitroanthranilate degradation (6 reactions)
- acetate and ATP formation from acetyl-CoA I (2 reactions)
- adenosine nucleotides degradation I (12 reactions)
- aldoxime degradation (3 reactions)
- allantoin degradation to glyoxylate I (3 reactions)
- allantoin degradation to ureidoglycolate I (urea producing) (2 reactions)
- anaerobic aromatic compound degradation (Thauera aromatica) (41 reactions)
- aniline degradation (5 reactions)
- anthranilate degradation I (aerobic) (3 reactions)
- anthranilate degradation II (aerobic) (4 reactions)
- anthranilate degradation III (anaerobic) (2 reactions)
- anthranilate degradation IV (aerobic) (2 reactions)
- aromatic compounds degradation via β-ketoadipate (11 reactions)
- atrazine degradation I (aerobic) (4 reactions)
- atrazine degradation II (4 reactions)
- atrazine degradation III (3 reactions)
- baicalein degradation (hydrogen peroxide detoxification) (4 reactions)
- benzene degradation (2 reactions)
- benzenesulfonate degradation (1 reactions)
- benzoate degradation I (aerobic) (2 reactions)
- benzoate degradation II (aerobic and anaerobic) (1 reactions)
- benzoyl-CoA degradation I (aerobic) (7 reactions)
- benzoyl-CoA degradation II (anaerobic) (8 reactions)
- benzoyl-CoA degradation III (anaerobic) (11 reactions)
- biphenyl degradation (6 reactions)
- bisphenol A degradation (5 reactions)
- butachlor degradation (6 reactions)
- carbazole degradation (7 reactions)
- catechol degradation I (meta-cleavage pathway) (7 reactions)
- catechol degradation II (meta-cleavage pathway) (11 reactions)
- catechol degradation III (ortho-cleavage pathway) (8 reactions)
- catechol degradation to β-ketoadipate (6 reactions)
- catechol degradation to 2-hydroxypentadienoate I (3 reactions)
- catechol degradation to 2-hydroxypentadienoate II (7 reactions)
- chlorinated phenols degradation (4 reactions)
- chlorobenzene degradation (2 reactions)
- chlorogenic acid degradation (2 reactions)
- chlorosalicylate degradation (9 reactions)
- chlorzoxazone degradation (2 reactions)
- cinnamate and 3-hydroxycinnamate degradation to 2-hydroxypentadienoate (6 reactions)
- coniferin metabolism (4 reactions)
- coumarin metabolism (to melilotic acid) (3 reactions)
- cyanurate degradation (3 reactions)
- deethylsimazine degradation (2 reactions)
- dibenzo-p-dioxin degradation (5 reactions)
- dibenzofuran degradation (4 reactions)
- dibenzothiophene desulfurization (7 reactions)
- diphenyl ethers degradation (4 reactions)
- diphenylamine degradation (1 reactions)
- ellagic acid degradation to urolithins (8 reactions)
- ethylbenzene degradation (anaerobic) (7 reactions)
- ferulate degradation (3 reactions)
- fluorene degradation I (12 reactions)
- fluorene degradation II (3 reactions)
- furcatin degradation (1 reactions)
- gallate degradation I (4 reactions)
- gallate degradation II (5 reactions)
- gallate degradation III (anaerobic) (11 reactions)
- gentisate degradation I (3 reactions)
- gentisate degradation II (2 reactions)
- glutaryl-CoA degradation (6 reactions)
- guanosine nucleotides degradation I (6 reactions)
- guanosine nucleotides degradation II (6 reactions)
- indole degradation to anthranil and anthranilate (4 reactions)
- indole-3-acetate degradation (12 reactions)
- juglone degradation (4 reactions)
- L-phenylalanine degradation II (anaerobic) (4 reactions)
- L-tryptophan degradation I (via anthranilate) (5 reactions)
- L-tryptophan degradation XII (Geobacillus) (18 reactions)
- linuron degradation (2 reactions)
- m-cresol degradation (5 reactions)
- m-xylene degradation (anaerobic) (4 reactions)
- mandelate degradation I (5 reactions)
- mandelate degradation to acetyl-CoA (22 reactions)
- melamine degradation (3 reactions)
- meta cleavage pathway of aromatic compounds (15 reactions)
- methyl parathion degradation (1 reactions)
- methylgallate degradation (6 reactions)
- methylsalicylate degradation (3 reactions)
- N-cyclopropylmelamine degradation (3 reactions)
- naphthalene degradation (aerobic) (6 reactions)
- naphthalene degradation (anaerobic) (4 reactions)
- naphthalene degradation to acetyl-CoA (14 reactions)
- nicotinate degradation I (7 reactions)
- nicotinate degradation II (5 reactions)
- nicotinate degradation III (10 reactions)
- nitrobenzene degradation I (3 reactions)
- nitrobenzene degradation II (2 reactions)
- orcinol degradation (4 reactions)
- orthanilate degradation (8 reactions)
- p-cumate degradation (10 reactions)
- p-cumate degradation to 2-hydroxypentadienoate (6 reactions)
- p-cymene degradation (14 reactions)
- p-cymene degradation to p-cumate (4 reactions)
- paraoxon degradation (1 reactions)
- parathion degradation (2 reactions)
- phenol degradation I (aerobic) (1 reactions)
- phenol degradation II (anaerobic) (5 reactions)
- phenylacetate degradation I (aerobic) (11 reactions)
- phenylacetate degradation II (anaerobic) (13 reactions)
- phenylethylamine degradation I (3 reactions)
- phenylethylamine degradation II (3 reactions)
- phthalate degradation (aerobic) (3 reactions)
- pinoresinol degradation (7 reactions)
- protocatechuate degradation I (meta-cleavage pathway) (8 reactions)
- protocatechuate degradation II (ortho-cleavage pathway) (4 reactions)
- protocatechuate degradation III (para-cleavage pathway) (10 reactions)
- purine nucleotides degradation I (plants) (18 reactions)
- quinate degradation I (11 reactions)
- quinate degradation II (4 reactions)
- resorcinol degradation (5 reactions)
- resveratrol degradation (1 reactions)
- salicylate degradation I (1 reactions)
- salicylate degradation II (2 reactions)
- salicylate degradation III (1 reactions)
- salicylate degradation IV (5 reactions)
- shikimate degradation I (10 reactions)
- shikimate degradation II (3 reactions)
- styrene degradation (4 reactions)
- superpathway of aerobic toluene degradation (41 reactions)
- superpathway of aromatic compound degradation via 2-hydroxypentadienoate (72 reactions)
- superpathway of aromatic compound degradation via 3-oxoadipate (60 reactions)
- superpathway of atrazine degradation (7 reactions)
- superpathway of guanosine nucleotides degradation (plants) (10 reactions)
- superpathway of nicotinate degradation (20 reactions)
- superpathway of phenylethylamine degradation (14 reactions)
- superpathway of purines degradation in plants (26 reactions)
- superpathway of salicylate degradation (9 reactions)
- superpathway of vanillin and vanillate degradation (11 reactions)
- syringate degradation (14 reactions)
- terephthalate degradation (2 reactions)
- tetramethylpyrazine degradation (5 reactions)
- toluene degradation I (aerobic) (via o-cresol) (10 reactions)
- toluene degradation II (aerobic) (via 4-methylcatechol) (10 reactions)
- toluene degradation III (aerobic) (via p-cresol) (12 reactions)
- toluene degradation IV (aerobic) (via catechol) (19 reactions)
- toluene degradation to 2-hydroxypentadienoate (via 4-methylcatechol) (6 reactions)
- toluene degradation to 2-hydroxypentadienoate (via toluene-cis-diol) (6 reactions)
- toluene degradation to 2-hydroxypentadienoate I (via o-cresol) (6 reactions)
- toluene degradation to 4-methylphenol (2 reactions)
- toluene degradation to benzoate (4 reactions)
- toluene degradation to benzoyl-CoA (anaerobic) (8 reactions)
- toluene degradation V (aerobic) (via toluene-cis-diol) (10 reactions)
- toluene degradation VI (anaerobic) (22 reactions)
- trans-caffeate degradation (aerobic) (4 reactions)
- urate conversion to allantoin I (5 reactions)
- urate conversion to allantoin II (5 reactions)
- urate conversion to allantoin III (4 reactions)
- vanillin and vanillate degradation I (3 reactions)
- vanillin and vanillate degradation II (2 reactions)